iLJ478: Cellulose Metabolism
Organism: Thermotoga maritima MSB8
5 reactions and 5 genes.

reaction | equation | compartment | EC | gene rule | PMID
BGLA1: 6-phospho-beta-glucosidase | 6-Phospho-beta-D-glucosyl-(1,4)-D-glucose + H2O -> D-Glucose 6-phosphate + D-Glucose | cytosol | - | TM1281 | -
CEPA: Cellobiose phosphorylase | Cellobiose + Phosphate <-> D-Glucose 1-phosphate + D-Glucose | cytosol | 2.4.1.20 | TM1848 | -
CELASE2: Celluase | Cellulose (n=6 repeating units) + 2 H2O -> 3 Cellobiose | cytosol | - | TM1524 | -
CELASE1: Celluase | Cellulose (n=4 repeating units) + H2O -> 2 Cellobiose | cytosol | - | TM1524 | -
EGLUCe: Endoglucanase (beta-1,4 glc) (extracellular) | Celluose (n=500 repeating units, beta-1,4 glc) + 124 H2O -> 125 Cellulose (n=4 repeating units) | extracellular space | - | TM1525 or TM0305 | -

Genes: TM1281, TM1848, TM1524, TM1525, TM0305